XB-ART-52470:Congenital Heart Disease Genetics Uncovers Context-Dependent Organization and Function of Nucleoporins at Cilia.PMID:27593162
GO-CAM causal activity model. Organism: Xenopus tropicalis.
Gene products: nup188, nup93

Activities:
1. activity of nup188 [PMID 27593162]
   is causally upstream of or within cilium assembly [PMID 27593162]
2. activity of nup93 [PMID 27593162]
   is causally upstream of or within cilium assembly [PMID 27593162]